iYali: Pyruvate metabolism
Organism: Yarrowia lipolytica
25 reactions and 26 genes.

reaction | equation | compartment | EC | gene rule | PMID
y000112: acetyl-CoA synthetase | acetate + ATP + CoA → acetyl-CoA + AMP + diphosphate | cytoplasm | 6.2.1.1 | YALI0F05962g | 8910545
y000109: acetyl-CoA carboxylase, reaction | acetyl-CoA + ATP + bicarbonate → ADP + H+ + malonyl-CoA + phosphate | cytoplasm | 6.3.4.14 | YALI0E30591g and YALI0C11407g | -
y000716: malate synthase | acetyl-CoA + glyoxylate + H2O → (S)-malate + CoA + H+ | cytoplasm | 2.3.3.9 | YALI0D19140g or YALI0E15708g | -
y000452: fumarase, cytoplasmic | fumarate + H2O ⇌ (S)-malate | cytoplasm | 4.2.1.2 | YALI0C06776g | 11585823, 20231875
y000714: malate dehydrogenase, cytoplasmic | (S)-malate + NAD ⇌ H+ + NADH + oxaloacetate | cytoplasm | 1.1.1.37 | YALI0E14190g | 11914276
y000884: phosphoenolpyruvate carboxykinase | ATP + oxaloacetate → ADP + CO2 + phosphoenolpyruvate | cytoplasm | 4.1.1.49 | YALI0C16995g | -
y000962: pyruvate kinase | ADP + H+ + phosphoenolpyruvate → ATP + pyruvate | cytoplasm | 2.7.1.40 | YALI0F09185g | 6185493
y000958: pyruvate carboxylase | ATP + bicarbonate + pyruvate → ADP + H+ + oxaloacetate + phosphate | cytoplasm | 6.4.1.1 | YALI0C24101g or YALI0E07271g | -
y000114: acetyl-CoA synthetase nuclear | acetate + ATP + CoA → acetyl-CoA + AMP + diphosphate | nucleus | 6.2.1.1 | YALI0F05962g | 16857587
y000543: homocitrate synthase | 2-oxoglutarate + acetyl-CoA + H2O → CoA + H+ + homocitrate | nucleus | 2.3.3.14 | YALI0F31075g | -
y000451: fumarase | fumarate + H2O ⇌ (S)-malate | mitochondrion | 4.2.1.2 | YALI0C06776g | 9627400
y000713: malate dehydrogenase | (S)-malate + NAD ⇌ H+ + NADH + oxaloacetate | mitochondrion | 1.1.1.37 | YALI0D16753g or YALI0E14190g | 9175438
y000718: malic enzyme (NAD) | (S)-malate + NAD → CO2 + NADH + pyruvate | mitochondrion | 1.1.1.38 | YALI0E18634g | 9603875, 15491864, 22851014
y000719: malic enzyme (NADP) | (S)-malate + NADP(+) → CO2 + NADPH + pyruvate | mitochondrion | 1.1.1.38 | YALI0E18634g | 9603875, 15491864, 22851014
y000554: hydroxyacylglutathione hydrolase | (R)-S-lactoylglutathione + H2O → (R)-lactate + glutathione + H+ | mitochondrion | 3.1.2.6 | YALI0D06974g | -
y000688: L-lactaldehyde:NADP+ 1-oxidoreductase | H+ + methylglyoxal + NADPH → (S)-lactaldehyde + NADP(+) | cytoplasm | 1.1.1.-, 1.1.1.21, 1.1.1.265, 1.1.1.283 | YALI0B08052g or YALI0C20251g or YALI0D07062g or YALI0D07634g or YALI0D08778g or YALI0D11616g or YALI0D12386g or YALI0F09097g or YALI0F24937g | 12722185
y000717: malate synthase | acetyl-CoA + glyoxylate + H2O → (S)-malate + CoA + H+ | peroxisome | 2.3.3.9 | YALI0D19140g or YALI0E15708g | 11846793
y000715: malate dehydrogenase, peroxisomal | (S)-malate + NAD ⇌ H+ + NADH + oxaloacetate | peroxisome | 1.1.1.37 | YALI0D16753g or YALI0E14190g | 9175438
y000108: acetyl-Coa carboxylase | acetyl-CoA + ATP + bicarbonate → ADP + H+ + malonyl-CoA + phosphate | mitochondrion | 6.3.4.14, 6.4.1.2 | YALI0C11407g | 14761959
y000111: acetyl-CoA hydrolase | acetyl-CoA + H2O → acetate + CoA + H+ | mitochondrion | 3.1.2.1 | YALI0E30965g | -
y000113: acetyl-CoA synthetase | acetate + ATP + CoA → acetyl-CoA + AMP + diphosphate | mitochondrion | 6.2.1.1 | YALI0F05962g | -
y001838: homocitrate synthase | 2-oxoglutarate + acetyl-CoA + H2O → CoA + H+ + homocitrate | mitochondrion | 2.3.3.14 | YALI0F31075g | -
y004039: succinyl-CoA:acetate CoA transferase | acetate + succinyl-CoA ⇌ acetyl-CoA + succinate | mitochondrion | 3.1.2.1 | YALI0E30965g | 19298859
y000553: hydroxyacylglutathione hydrolase | (R)-S-lactoylglutathione + H2O → (R)-lactate + glutathione + H+ | cytoplasm | 3.1.2.6 | YALI0D06974g | -
y000697: lactoylglutathione lyase | glutathione + methylglyoxal → (R)-S-lactoylglutathione | cytoplasm | 4.4.1.5 | YALI0E24057g | -

Genes: YALI0C11407g, YALI0E30591g, YALI0E30965g, YALI0F05962g, YALI0C06776g, YALI0F31075g, YALI0D06974g, YALI0B08052g, YALI0C20251g, YALI0D07062g, YALI0D07634g, YALI0D08778g, YALI0D11616g, YALI0D12386g, YALI0F09097g, YALI0F24937g, YALI0E24057g, YALI0D16753g, YALI0E14190g, YALI0D19140g, YALI0E15708g, YALI0E18634g, YALI0C16995g, YALI0C24101g, YALI0E07271g, YALI0F09185g